DNA-3-methyladenine glycosylase II (EC 3.2.2.21): catalytic mechanism

A variety of environmental toxins can react with DNA and chemically alkylate the bases. This blocks the replicative polymerases and interferes with binding of regulatory proteins to DNA resulting in widespread cellular responses including activation of cell cycle checkpoints and programmed cell death. There are a number of repair strategies - direct reversal, nucleotide excision repair and base excision repair. Most single base modifications are corrected using base excision repair. Firstly a lesion specific DNA glycosylase removes the damaged base by hydrolysis of the deoxyribose glycosidic bond of alkylated DNA. The abasic site is then excised and filled by DNA polymerase. AlkA lacks an obvious residue that could fulfill the role of a general acid to protonate the leaving group and later activate a water molecule. It is thought that AlkA's positively charged, alkylated substrates might not require this type of assistance. The lack of a general acid in AlkA's active site provides a means of catalytic selectivity. Positively charged bases, which do not require protonation and have a weakened glycosylic bond, can be removed effectively, and in turn it may function as a general base to activate a nearby water molecule. Unmodified bases require protonation by a general acid prior to hydrolysis and therefore are poor substrates. [PMID:10675345]
Reference protein: DNA-3-methyladenine glycosylase 2, alkA (P04395) of Escherichia coli (strain K12)
Reaction: water (CHEBI:15377) + 3-methyladenine DNA (CHEBI:137218) => 3-methyladenine (CHEBI:38635) + DNA without the base (CHEBI:137219) + hydron (CHEBI:15378)

Catalytic residues:
- Tyr222 (Tyr222 in PDB 1diz chain A, CATH 1.10.340.30): electrostatic stabiliser, van der waals interaction
- Asp238 (Asp238 in PDB 1diz chain A, CATH 1.10.1670.10): attractive charge-charge interaction, electrostatic stabiliser, promote heterolysis
- Trp218 (Trp218 in PDB 1diz chain A, CATH 1.10.340.30): electrostatic stabiliser, van der waals interaction

Mechanism proposal 1 (rating 3 of 3): The bound DNA is highly distorted. This is achieved by surprisingly few contacts. Lys170 interacts with the DNA phosphate backbone. The active site cleft is flanked by a wedge tipped with Leu125 which juts into the minor groove and displaces the base targeted for excision. It also causes a 66 degree bend in the DNA away from the protein which disrupts base pair stacking interactions either side of the flipped out base. At the base of the wedge Pro175 is forced into the minor groove and makes Van der Waals contacts with the deoxyribose sugar leading to a two fold expansion of the minor groove. The DNA is tightly anchored to the protein by a series of hydrogen bonds and metal mediated interaction by residues 202 to 227. Gly214, Gly216 and Thr219 are involved in hydrogen bonding whilst the main chain carbonyl atoms of Gln210, Phe212 and Ile215 along with the phosphate oxygen of the DNA backbone and a water molecule coordinate a metal ion, thought to be sodium. Although the reaction could proceed via an Sn2 mechanism the lack of space present for a water nucleophile suggests an Sn1 type reaction. The positive nature of the substrate means that they do not require a general acid to protonate them. Since there is no suitably placed general acid this explains the selectivity for positive modified bases.
Step 1. The DNA substrate undergoes heterolysis, eliminating the alkylated base. This is the first step in the SN1 reaction, the heterolytic cleavage of the weakened glycosidic bond.
Step 2. The eliminated base deprotonates water, which adds to the DNA.
Chemical components: bimolecular nucleophilic addition, intermediate terminated, overall product formed, heterolysis, overall reactant used, intermediate formation, proton transfer
References: Structural studies of human alkyladenine glycosylase and E. coli 3-methyladenine glycosylase (PMID:10946229); Structural Basis for the Excision Repair of Alkylation-Damaged DNA (PMID:8706136); DNA bending and a flip-out mechanism for base excision by the helix–hairpin–helix DNA glycosylase, Escherichia coli AlkA (PMID:10675345)
